A human signalling or metabolic network element (an asterisk marks a variant)

Definition:
HGF -> MET -> GRB2 -> SOS -> RAS -> RAF -> MEK -> ERK

Steps:
Step 1: HGF activates MET.
Step 2: MET activates GRB2.
Step 3: GRB2 activates SOS (SOS1, SOS2).
Step 4: SOS activates RAS (HRAS, KRAS, NRAS).
Step 5: RAS activates RAF (ARAF, BRAF, RAF1).
Step 6: RAF activates MEK (MAP2K1, MAP2K2).
Step 7: MEK activates ERK (MAPK1, MAPK3).

Genes:
* HGF; hepatocyte growth factor (GeneID 3082)
* MET; MET proto-oncogene, receptor tyrosine kinase (GeneID 4233)
* GRB2; growth factor receptor bound protein 2 (GeneID 2885)
* SOS1; SOS Ras/Rac guanine nucleotide exchange factor 1 (GeneID 6654)
* SOS2; SOS Ras/Rho guanine nucleotide exchange factor 2 (GeneID 6655)
* HRAS; HRas proto-oncogene, GTPase (GeneID 3265)
* KRAS; KRAS proto-oncogene, GTPase (GeneID 3845)
* NRAS; NRAS proto-oncogene, GTPase (GeneID 4893)
* ARAF; A-Raf proto-oncogene, serine/threonine kinase (GeneID 369)
* BRAF; B-Raf proto-oncogene, serine/threonine kinase (GeneID 673)
* RAF1; Raf-1 proto-oncogene, serine/threonine kinase (GeneID 5894)
* MAP2K1; mitogen-activated protein kinase kinase 1 (GeneID 5604)
* MAP2K2; mitogen-activated protein kinase kinase 2 (GeneID 5605)
* MAPK1; mitogen-activated protein kinase 1 (GeneID 5594)
* MAPK3; mitogen-activated protein kinase 3 (GeneID 5595)

Name of this network: HGF-MET-RAS-ERK signaling pathway
KEGG network element N00216, Homo sapiens
Type: Reference

Network maps:
* Gastric cancer (nt06261)
* Pancreatic cancer (nt06262)
* Hepatocellular carcinoma (nt06263)
* Renal cell carcinoma (nt06264)
* Non-small cell lung cancer (nt06266)
* ERK signaling (cancer) (nt06210)
* Hepatitis B virus (HBV) (nt06162)
* Hepatitis C virus (HCV) (nt06163)
* Kaposi sarcoma-associated herpesvirus (KSHV) (nt06164)

Pathways:
* MAPK signaling pathway (hsa04010)

References:
* Birchmeier C et al. Met, metastasis, motility and more. Nat Rev Mol Cell Biol 4:915-25 (2003) doi:10.1038/nrm1261
* Bradley CA et al. Targeting c-MET in gastrointestinal tumours: rationale, opportunities and challenges. Nat Rev Clin Oncol 14:562-576 (2017) doi:10.1038/nrclinonc.2017.40
* Parikh RA et al. The potential roles of hepatocyte growth factor (HGF)-MET pathway inhibitors in cancer treatment. Onco Targets Ther 7:969-83 (2014) doi:10.2147/OTT.S40241
